# FCER1A
Organism: Homo sapiens
Protein name: High affinity immunoglobulin epsilon receptor subunit alpha

Ligands in cell-cell communication lists:
1. ITIH2 (Inter-alpha-trypsin inhibitor heavy chain H2): listed by Baccin 2019 (via LIANA), CellTalkDB, Cellinker (via LIANA), EMBRACE (via LIANA), LIANA consensus, LRdb, NicheNet v2, OmniPath ligrecextra, Ramilowski 2015, iTALK; literature supported; PMID 10917520
2. Citric acid: listed by MetaLinksDB; metabolite binding; score 800
3. D-Mannose: listed by MetaLinksDB; metabolite binding; score 958; metabolite inhibition
4. IGHE (Immunoglobulin heavy constant epsilon): listed by ConnectomeDB2025; PMID 10917520
5. L-Fucose: listed by MetaLinksDB; metabolite binding; score 800
6. Sulfate: listed by MetaLinksDB; metabolite binding; score 800